Caption: Schematic illustration of the impact of climate change on cold acclimation. Cold acclimation is caused by a complex interaction between a decreasing photoperiod and decreases in temperature. Climate change can delay the time of cold acclimation, and cold acclimation will be affected by erratic temperature events. Global warming can directly reduce the effectiveness of cold acclimation by disrupting the combined effects of photoperiod and temperature. Elevated CO2 concentration affects plant cold acclimation and freezing tolerance by nucleating ice in cells, increasing leaf temperatures, delaying the timing of cold acclimation, and changing xylem sap pH. The increase in leaf temperatures may affect membrane fluidity and the activity of calcium channels, and, thus, subsequent cellular signaling. Changes in xylem sap pH may affect the chemical characters of several COR-gene products and ABA signaling. Elevated CO2 concentration can affect both the timing and rate of cold acclimation in combination with warmer temperatures, shorter photoperiod, and lower irradiance. CBF C-repeat binding factor, CCA1 circadian clock-associated 1, CO2 carbon dioxide, LHY late elongated hypocoty l, PhyB phytochrome B, PIF3/4/7 phytochrome-interacting factor 3, 4 and 7, R/FR red to far-red ratio
Paper: Cold acclimation by the CBF–COR pathway in a changing climate: Lessons from Arabidopsis thaliana. Yukun Liu, et al. Plant Cell Rep. 2019;38(5):511-519. PMC6488690, F3
Pathway figure: Schematic illustration of the impact of climate change on cold acclimation
